A drug

## Properties
* Formula: C34H41N7O5. CH4SO3
* Exact mass: 723.3050
* Mol weight: 723.84

## Efficacy
* Anticoagulant, Thrombin inhibitor

## Targets
* F2a

## Pathways of the targets
* Complement and coagulation cascades (hsa04610)
* Platelet activation (hsa04611)

## Networks
* Coagulation cascade (nt06514)

## Metabolism
* Transporter: ABCB1

## Class
* Blood modifier agent
* DG01950  Antithrombotic agent
* DG01511  Thrombin inhibitor
* DG03320  Direct oral anticoagulant (DOAC)
* Transporter substrate
* DG01665  ABCB1 substrate

This drug is Dabigatran etexilate mesylate (USAN).
KEGG drug D07082
Also called: Dabigatran etexilate methanesulfonate (JAN); Dabigatran etexilate mesilate; Pradaxa (TN)

## Classification
* Anatomical Therapeutic Chemical (ATC) classification > B BLOOD AND BLOOD FORMING ORGANS > B01 ANTITHROMBOTIC AGENTS > B01A ANTITHROMBOTIC AGENTS > B01AE Direct thrombin inhibitors > B01AE07 Dabigatran etexilate
* USP drug classification > Blood Products and Modifiers > Anticoagulants > Direct Thrombin Inhibitors > Dabigatran
* Therapeutic category of drugs in Japan > 3  Agents affecting metabolism > 33  Blood and body fluid agents > 333  Anticoagulants > 3339  Others
* Drug groups > Blood modifier agent > DG01950  Antithrombotic agent > DG01511  Thrombin inhibitor > DG00164  Dabigatran
* Drug groups > Blood modifier agent > DG01950  Antithrombotic agent > DG03320  Direct oral anticoagulant (DOAC) > DG00164  Dabigatran
* Drug groups > Transporter substrate > DG01665  ABCB1 substrate > DG00164  Dabigatran
* Drug classes > Anticoagulant > DG03320  Direct oral anticoagulant (DOAC)
* Target-based classification of drugs > Peptidases and inhibitors > Serine peptidases > Chymotrypsin family > F2a
* New drug approvals in the USA [br08319.html] > New molecular entities and new therapeutic biological products
* New drug approvals in Europe [br08329.html] > European public assessment reports (EPAR) authorised medicine
* New drug approvals in Japan [br08318.html] > Drugs with new active ingredients
* New drug approvals in the USA, Europe and Japan [br08328.html] > Approval dates by FDA, EMA and PMDA
* Drug metabolizing enzymes and transporters [br08309.html] > Drug transporters

## Comment
* Active form of prodrug: Dabigatran
* Deep vein thrombosis after surgery, venous thromboembolic events, stroke prevention in atrial fibrillation
* Therapeutic category: 3339
* ATC code: B01AE07
* Chemical structure group: DG00164
* Product (DG00164): D07082<JP/US>

## Cross-references
* CAS: 872728-81-9
* PubChem: 51091424
* LigandBox: D07082
